Organism: Mycobacterium tuberculosis (strain ATCC 25618 / H37Rv)

Member: Phthioceranic/hydroxyphthioceranic acid synthase, gene pks2 (Rv3825c), UniProt P9WQE9, EC 2.3.1.287
  hexadecanoyl-[(hydroxy)phthioceranic acid synthase] + 7 (S)-methylmalonyl-CoA + 14 NADPH + 21 H(+) = C37-phthioceranyl-[(hydroxy)phthioceranic acid synthase] + 7 CO2 + 14 NADP(+) + 7 CoA + 7 H2O [RHEA:58908] PMID:11278910
  hexadecanoyl-[(hydroxy)phthioceranic acid synthase] + 8 (S)-methylmalonyl-CoA + 16 NADPH + 24 H(+) = C40-phthioceranyl-[(hydroxy)phthioceranic acid synthase] + 8 CO2 + 16 NADP(+) + 8 CoA + 8 H2O [RHEA:58904] PMID:11278910
  Cofactors: pantetheine 4'-phosphate
  Function: Involved in sulfolipid-1 biosynthesis (PubMed:11278910, PubMed:12724526). Catalyzes the synthesis of the hepta- and octamethyl phthioceranic and hydroxyphthioceranic acids, the methyl-branched acyl constituents of sulfolipids (PubMed:11278910).
  Evidence for the pathway: experimental (PMID:11278910, PMID:12724526, PMID:24028583, PMID:17389997)

Pathway: sulfolipid-1 biosynthesis (glycolipid metabolism) in Mycobacterium tuberculosis (strain ATCC 25618 / H37Rv).
